Resistance of ERBB2 KD mutants to afatinib

Organism: Homo sapiens
Source: Reactome R-HSA-9665249

Part of: Drug resistance in ERBB2 KD mutants

This pathway describes resistance of ERBB2 KD mutants to tyrosine kinase inhibitor afatinib (Rexer et al. 2013, Hanker et al. 2017).
Evidence (PubMed): 28274957, 23948973

Steps:

1. ERBB2 T798M does not bind afatinib
The following ERBB2 KD mutants are resistant to afatinib (BIBW2992):
ERBB2 T798M (Rexer et al. 2013, Hanker et al. 2017);
Failed reaction: it does not take place, and no products form. Normal inputs: ERBB2 T798M:ERBIN:HSP90:CDC37 [plasma membrane] + Afatinib [cytosol]
Where:
  ERBB2 T798M:ERBIN:HSP90:CDC37 = complex of HSP90, CDC37 homodimer, ERBB2 T798M, ERBIN
  HSP90 = complex of 2 HSP90AA1(2-732)
  CDC37 homodimer = complex of 2 CDC37
  Afatinib = afatinib [Guide to Pharmacology:5667]
Evidence (PubMed): 28274957, 23948973

Members (4): CDC37, ERBB2, ERBIN, HSP90AA1